# cathepsin F
KEGG ortholog K01373
Symbol: CTSF
EC: 3.4.22.41

Pathways
Lysosome (map04142)
Apoptosis (map04210)
Plant-pathogen interaction (map04626)

Diseases
Neuronal ceroid lipofuscinosis (H00149)
Kufs disease (H02276)

Functional classification
KEGG Orthology (KO) > Brite Hierarchies > Protein families: metabolism > Peptidases and inhibitors
Enzymes > 3. Hydrolases > 3.4  Acting on peptide bonds (peptidases) > 3.4.22  Cysteine endopeptidases > 3.4.22.41  cathepsin F
Peptidases and inhibitors > Cysteine peptidases > Family C1: papain family

Genes in model organisms
Homo sapiens (human): CTSF
Mus musculus (house mouse): Ctsf
Drosophila melanogaster (fruit fly): CtsF
Caenorhabditis elegans (nematode): tag-196
Arabidopsis thaliana (thale cress): AT2G21430, AT3G54940, AT4G16190, RD19
Rattus norvegicus (rat): Ctsf
Danio rerio (zebrafish): ctsf
Oryza sativa japonica (Japanese rice): 4329339, 4335455, 4343231

References
Wang B et al. Human cathepsin F. Molecular cloning, functional expression, tissue localization, and enzymatic characterization. J Biol Chem 273:32000-8 (1998) PMID:9822672
